# Chlorobiphenyl-chloroeremomycin
KEGG compound C12034
Also called: LY333328; Oritavancin

Properties
- Formula: C86H97Cl3N10O26
- Exact mass: 1790.5641
- Mol weight: 1793.1008

Classification
- Anatomical Therapeutic Chemical (ATC) classification > J ANTIINFECTIVES FOR SYSTEMIC USE > J01 ANTIBACTERIALS FOR SYSTEMIC USE > J01X OTHER ANTIBACTERIALS > J01XA Glycopeptide antibacterials > J01XA05 Oritavancin
- Drug groups > Antibacterial > DG01580  Glycopeptide antibiotic > DG00632  Oritavancin

Comment
- ATC code: J01XA05
- Drug group: DG00632

Cross-references
- CAS: 171099-57-3
- PubChem: 14189
- ChEBI: 82699
- NIKKAJI: J748.482H
